PCF11 (PCF11 cleavage and polyadenylation factor subunit)
Homo sapiens, CollecTRI2

Regulator class: candidate transcription cofactor
Content: signed links from curated resources and from text mining of abstracts (ExTRI2); counts in brackets are statements of an increase or a decrease

Activated targets (1):
- CLP1 (cleavage factor polyribonucleotide kinase subunit 1): ExTRI2; PMID 30139799

Repressed targets (1):
- MST1R (macrophage stimulating 1 receptor): ExTRI2; PMID 18209063
